CTP biosynthesis via de novo pathway in Nitrosococcus oceani (strain ATCC 19707 / BCRC 17464 / JCM 30415 / NCIMB 11848 / C-107)

Class: Pyrimidine metabolism

Sub-pathway: UDP from UMP (UMPK route)
Step 1 of 1: Uridylate kinase, gene pyrH (Noc_0810), UniProt Q3JCX3, EC 2.7.4.22
  UMP + ATP = UDP + ADP [RHEA:24400]
  Regulation: Allosterically activated by GTP. Inhibited by UTP.
  Location: Cytoplasm
  Evidence for the pathway: by sequence model

Sub-pathway: CTP from UDP
Step 2 of 2: CTP synthase, gene pyrG (Noc_0850), UniProt Q3JCT3, EC 6.3.4.2
  UTP + L-glutamine + ATP + H2O = CTP + L-glutamate + ADP + phosphate + 2 H(+) [RHEA:26426]
  L-glutamine + H2O = L-glutamate + NH4(+) [RHEA:15889]
  UTP + NH4(+) + ATP = CTP + ADP + phosphate + 2 H(+) [RHEA:16597]
  Regulation: Allosterically activated by GTP, when glutamine is the substrate; GTP has no effect on the reaction when ammonia is the substrate. The allosteric effector GTP functions by stabilizing the protein conformation that binds the tetrahedral intermediate(s) formed during glutamine hydrolysis. Inhibited by the product CTP, via allosteric rather than competitive inhibition.
  Function: Catalyzes the ATP-dependent amination of UTP to CTP with either L-glutamine or ammonia as the source of nitrogen. Regulates intracellular CTP levels through interactions with the four ribonucleotide triphosphates.
  Evidence for the pathway: by sequence model
